Reaction: Valienone 7-phosphate <=> Valienol 7-phosphate
KEGG reaction R11498

## Equation
Valienone 7-phosphate <=> Valienol 7-phosphate

## Compounds
- Valienone 7-phosphate (C17697, C7H11O8P)
- Valienol 7-phosphate (C21415, C7H13O8P)

## Substrate-product pairs
- Valienone 7-phosphate / Valienol 7-phosphate (RC00206)

## Pathways
- Acarbose and validamycin biosynthesis (map00525)
- Biosynthesis of secondary metabolites (map01110)

## Comment
- unclear reaction
